# RelBE toxin-antitoxin complex
Organism: Escherichia coli K-12
Complex Portal accession: CPX-1081
Also called: RelB2E2; RelE-RelB2-RelE complex
Assembly: Heterotetramer

Type II toxin-antitoxin (TA) system formed by the toxin (relE), and the antitoxin (relB). TA systems act as effectors of dormancy and persistence, with the toxin causing growth arrest by interfering with a vital cellular process, such as transcription, translation or DNA replication, and the cognate antitoxin neutralizing the toxin activity during normal growth conditions. Free relE toxin is capable of cleaving mRNA during translation at the ribosomal A site, thus inhibiting translation during amino acid starvation (the stringent response). The antitoxin, relB, both binds and inhibits relE by inducing conformational changes in the relE active site. Under conditions of stress the antitoxins are selectively degraded by cellular proteases such as Lon (P0A9M0) and ClpXP (CPX-3176), leaving the toxins to exert their effectsl which result in growth arrest and cell dormancy. Both the antitoxin and, in most cases, the TA complex bind the TA promoter to repress transcription, with TA complexes repressing transcription more efficiently than the antitoxins alone by increasing the co-operativity of antitoxin binding to operators.

Properties: Each RelE tightly binds the C-terminal region of its associated RelB, resulting in an overall very open, V-shaped complex with an RelE-RelB2-RelE architecture and approximate dimensions of 105 x 60 A.

Gene Ontology: cis-regulatory region sequence-specific DNA binding (GO:0000987); regulation of transcription, DNA-templated (GO:0006355); regulation of growth (GO:0040008); toxin-antitoxin complex (GO:0110001); sequence-specific DNA binding (GO:0043565); single-species biofilm formation (GO:0044010)

Components:
1. relE (mRNA interferase toxin RelE, UniProt P0C077), 2 copies
2. relB (Antitoxin RelB, UniProt P0C079), 2 copies

PDB structures: 4fxe, 2k29, 2kc8
Evidence: physical interaction evidence used in manual assertion (ECO:0000353)
References: PMID 22981948, PMID 26991085